LC3-PE (LC3 (Atg8/MAP1LC3B) -PE conjugation)
Signalling relations curated in SPIKE. Organism: Homo sapiens.

- Complex with members: PE, MAP1LC3B
- Upstream: ATG4B inhibits (-) LC3-PE by proteolytic processing, acting on MAP1LC3B. Atg4B recycles Atg8 by cleavage of the carboxyl termini of Atg8 and its delipidation from PE. [Kirisako 2000, PMID 11038174] [Tanida 2004, PMID 15187094]
- Upstream: WDFY3 activates (+) LC3-PE by physical interaction, acting on PE [Filimonenko 2010, PMID 20417604]
- Upstream: Beclin-1 complex activates (+) LC3-PE by indirect, acting on MAP1LC3B [Pattingre 2008, PMID 17928127]
- Downstream: LC3-PE activates (+) Autophagosome by physical interaction [Weidberg 2010, PMID 20418806] [Kabeya 2000, PMID 11060023]
- Downstream: LC3-PE activates (+) Autophagy [Kabeya 2000, PMID 11060023]
- Downstream: LC3-PE activates (+) SQSTM1 by physical interaction. interaction with LC3-II brings p62 and its cargo- ubiquitinated protein aggregates- to the autophagosome where it is degraded [Ichimura 2008, PMID 18776737] [Kirkin 2009, PMID 19250911] [Shvets 2008, PMID 18653543] [Bjrky 2005, PMID 16286508] [Pankiv 2007, PMID 17580304]
- Downstream: LC3-PE activates (+) FYCO1 by physical interaction. binding of LC3  opens up PI3P binding regionon FYCO1 [Pankiv 2010, PMID 20100911]
- Downstream: LC3-PE activates (+) the regulation of Autophagosome by Isolation Membrane, acting on Isolation Membrane [Kabeya 2000, PMID 11060023]
- Interacts with: Autophagosome [PMID 19910472, 20418806]; PINK1 (IP) [PMID 20153330]; Isolation Membrane [PMID 20639694]